AminoAcids LeuIleValMetabolism in an unnamed organism
Subsystem of plata_orig_xml (BioModels MODEL2408040005), a genome-scale metabolic model of an unnamed organism. It holds 10 reactions and 10 genes.

reaction | equation | compartment | EC | gene rule | PMID
3-hydroxyisobutyryl-CoA hydrolase | H2O + S 3 Hydroxyisobutyryl CoA => 3-Hydroxy-2-methylpropanoate + Coenzyme_A + 2 H | cytoplasm | 3.1.2.4 | PFL1940w | -
Isoleucine-tRNA ligase | ATP + L_Isoleucine + tRNA_Ile => AMP + L Isoleucyl tRNA Ile + Diphosphate | cytoplasm | 6.1.1.5 | PF13_0179 | -
Leucine-tRNA ligase | ATP + L_Leucine + tRNA_Leu => AMP + L Leucyl tRNA Leu + Diphosphate | cytoplasm | 6.1.1.4 | (PF08_0011) or (PFF1095w) | -
OIVD1 mt | 4 Methyl 2 oxopentanoate + Coenzyme_A + NAD+ <=> CO2 + sovaleryl-CoA + Nicotinamide adenine dinucleotide reduced | mitochondria | 1.2.4.4, 2.3.1.168, 1.8.1.4, 1.2.1.25 | (PFE0225w) and (PFC0170c) and ((PF08_0066) or (PFL1550w)) | -
OIVD2 mt | 3 Methyl 2 oxobutanoate + Coenzyme_A + NAD+ => CO2 + sobutyryl-CoA + Nicotinamide adenine dinucleotide reduced | mitochondria | 1.2.4.4, 2.3.1.168, 1.8.1.4, 1.2.1.25 | (PFE0225w) and (PFC0170c) and ((PF08_0066) or (PFL1550w)) | -
OIVD3 mt | S 3 Methyl 2 oxopentanoate + Coenzyme_A + NAD+ => 2-Methylbutanoyl-CoA + CO2 + Nicotinamide adenine dinucleotide reduced | mitochondria | 1.2.4.4, 2.3.1.168, 1.8.1.4, 1.2.1.25 | (PFE0225w) and (PFC0170c) and ((PF08_0066) or (PFL1550w)) | -
Valine-tRNA ligase | ATP + tRNA_Val + L_Valine => AMP + Diphosphate + L Valyl tRNA Val | cytoplasm | 6.1.1.9 | (PF14_0589) or (PFC0470w) | -
Isoleucine transaminase | 2_Oxoglutarate + L_Isoleucine => S 3 Methyl 2 oxopentanoate + L_Glutamate | cytoplasm | 2.6.1.42 | - | -
Leucine transaminase | 2_Oxoglutarate + L_Leucine <=> 4 Methyl 2 oxopentanoate + L_Glutamate | cytoplasm | 2.6.1.42 | - | -
Valine transaminase | 2_Oxoglutarate + L_Valine <=> 3 Methyl 2 oxobutanoate + L_Glutamate | cytoplasm | 2.6.1.42 | - | -